Organism: Synechococcus sp. PCC 7002
Source: RegPrecise 3
Regulator type: Transcription factor
Regulation mode: repressor
Size: 4 genes in 3 operons
Method: comparative genomics reconstruction; positions are relative to the first gene's start codon

Regulated operons:
- groEL2. Site: TTAGCAGTC-(9)-GAGTGCTAA at -65 (score 9.6). Genes: groEL2 (SYNPCC7002_A0147): Heat shock protein 60 family chaperone GroEL.
- SYNPCC7002_A0107. Site: TTAGCACTC-(9)-AACTGCTAA at -238 (score 8.6). Genes: SYNPCC7002_A0107: Conserved hypothetical protein.
- groES-groEL. Site: TTAGCACTC-(9)-GAGTGCTAA at -76 (score 10.2). Genes: groES (SYNPCC7002_A2457): Heat shock protein 60 family co-chaperone GroES; groEL (SYNPCC7002_A2458): Heat shock protein 60 family chaperone GroEL.

Regulon: HrcA regulon
Biological process: Heat shock response
Effector: Heat shock
Regulator family: HrcA
Regulator locus tag: SYNPCC7002_A2003
Regulog: HrcA - Cyanobacteria
